Left side:
- mycophenolate: CHEBI:62932; formula C17H19O6, charge -1; SMILES COc1c(C)c2c(c(O)c1C/C=C(\C)CCC(=O)[O-])C(=O)OC2
- UDP-alpha-D-glucuronate [UDP-α-D-glucuronate(3−)]: CHEBI:58052; formula C15H19N2O18P2, charge -3; SMILES O=C([O-])[C@H]1O[C@H](OP(=O)([O-])OP(=O)([O-])OC[C@H]2O[C@@H](n3ccc(=O)[nH]c3=O)[C@H](O)[C@@H]2O)[C@H](O)[C@@H](O)[C@@H]1O
Right side:
- mycophenolic acid O-acyl-beta-D-glucuronide [mycophenolic acid O-acyl-glucuronide(1−)]: CHEBI:66982; formula C23H27O12, charge -1; SMILES COc1c(C)c2c(c(O)c1C/C=C(\C)CCC(=O)O[C@@H]1O[C@H](C(=O)[O-])[C@@H](O)[C@H](O)[C@H]1O)C(=O)OC2
- UDP [UDP(3−)]: CHEBI:58223; formula C9H11N2O12P2, charge -3; SMILES O=c1ccn([C@@H]2O[C@H](COP(=O)([O-])OP(=O)([O-])[O-])[C@@H](O)[C@H]2O)c(=O)[nH]1
Reaction SMILES (left to right): COC1=C(C)C2=C(C(=O)OC2)C(O)=C1C/C=C(\C)CCC(=O)[O-].O=C1C=CN([C@@H]2O[C@H](COP(=O)([O-])OP(=O)([O-])O[C@H]3O[C@H](C(=O)[O-])[C@@H](O)[C@H](O)[C@H]3O)[C@@H](O)[C@H]2O)C(=O)N1>>COC1=C(C)C2=C(C(=O)OC2)C(O)=C1C/C=C(\C)CCC(=O)O[C@@H]1O[C@H](C(=O)[O-])[C@@H](O)[C@H](O)[C@H]1O.O=C1C=CN([C@@H]2O[C@H](COP(=O)([O-])OP(=O)([O-])[O-])[C@@H](O)[C@H]2O)C(=O)N1
Status: approved, chemically balanced.

Enzymes curated in Swiss-Prot (2 proteins, 2 organisms):
- Homo sapiens (Human): UGT2B7, UDP-glucuronosyltransferase 2B7 (P16662; physiological direction left-to-right; experimental; PMID:15470161)
- Rattus norvegicus (Rat): Ugt2b7, UDP-glucuronosyltransferase 2B7 (Q62789; physiological direction left-to-right; by similarity)

Literature: PMID:15470161

These participants make up RHEA:63700: mycophenolate + UDP-alpha-D-glucuronate = mycophenolic acid O-acyl-beta-D-glucuronide + UDP
Gene Ontology function: GO:0015020 glucuronosyltransferase activity
Cross-references: MetaCyc RXN-13607
Specific form of: alcohol glucuronate acceptor + UDP-alpha-D-glucuronate = a beta-D-glucuronoside + UDP + H(+) (RHEA:63692)
